An enzyme

This enzyme is Transferred to 3.4.24.56.
EC 3.4.99.45
Class: Hydrolases > Acting on peptide bonds (peptidases) > Endopeptidases of unknown catalytic mechanism (sub-subclass is currently empty)

Comment
Transferred entry: insulinase. Now EC 3.4.24.56, insulysin

History
EC 3.4.99.45 created 1992, deleted 1993
